Organism: Homo sapiens
Source: CollecTRI2
Regulator class: DNA-binding transcription factor
Content: signed links from curated resources and from text mining of abstracts (ExTRI2); counts in brackets are statements of an increase or a decrease

Activated targets (13):
- CRYAB (crystallin alpha B): ExTRI2; PMID 15522290, 15020706
- FASN (fatty acid synthase): ExTRI2; PMID 18509688
- RARB (retinoic acid receptor beta): ExTRI2, SIGNOR, NTNU Curated (5 up, 0 down); PMID 1310351, 12767074, 9140065, 26188161
- TSHB (thyroid stimulating hormone subunit beta): ExTRI2, NTNU Curated (2 up, 0 down); PMID 7835286
- CAT (catalase): ExTRI2; PMID 9406846
- MBP (myelin basic protein): ExTRI2; PMID 7680034
- LCN2 (lipocalin 2): ExTRI2 (2 up, 0 down); PMID 29098164
- LDHA (lactate dehydrogenase A): ExTRI2; PMID 30051603
- GJA3 (gap junction protein alpha 3): ExTRI2; PMID 10820153
- RIGI (RNA sensor RIG-I): ExTRI2; PMID 29019275
- ALDH1A1 (aldehyde dehydrogenase 1 family member A1): ExTRI2, NTNU Curated; PMID 18992716, 10995752
- POU5F1 (POU class 5 homeobox 1): ExTRI2; PMID 7823919
- ABCA1 (ATP binding cassette subfamily A member 1): ExTRI2 (2 up, 0 down); PMID 20606297, 35998708, 30343125

Repressed targets (11):
- IFNG (interferon gamma): CytReg (1 up, 1 down); PMID 9808170
- SYP (synaptophysin): ExTRI2; PMID 30529222
- MAPT (microtubule associated protein tau): ExTRI2; PMID 30529222
- RBP2 (retinol binding protein 2): TFactS, NTNU Curated; PMID 9150434, 8015546, 8631847
- CTNNB1 (catenin beta 1): ExTRI2, NTNU Curated (0 up, 2 down); PMID 20844001
- TSLP (thymic stromal lymphopoietin): ExTRI2 (0 up, 2 down); PMID 28115699
- PPARGC1A (PPARG coactivator 1 alpha): ExTRI2; PMID 33872571
- GH1 (growth hormone 1): NTNU Curated; PMID 7750503
- GGH (gamma-glutamyl hydrolase): ExTRI2; PMID 7750503
- TRH (thyrotropin releasing hormone): ExTRI2, TFactS; PMID 23896434
- FGF4 (fibroblast growth factor 4): ExTRI2; PMID 9692555

Targets with no sign in the literature, given a positive sign by the database's default rules (23):
- ICAM1 (intercellular adhesion molecule 1): NTNU Curated; PMID 7647034
- PTH (parathyroid hormone): ExTRI2, NTNU Curated; PMID 9717845, 9143355
- CRABP1 (cellular retinoic acid binding protein 1): ExTRI2; PMID 26188161
- PCP2 (Purkinje cell protein 2): TFactS
- RBP1 (retinol binding protein 1): TFactS, NTNU Curated; PMID 9234931, 8631847
- NRGN (neurogranin): ExTRI2; PMID 16623998, 14529804
- GPRC5A (G protein-coupled receptor class C group 5 member A): HTRI; PMID 19279407
- NR1H3 (nuclear receptor subfamily 1 group H member 3): ExTRI2; PMID 35957896
- LRP1 (LDL receptor related protein 1): HTRI; PMID 12551936
- HLA-A (major histocompatibility complex, class I, A): ExTRI2; PMID 8144957
- PKD1 (polycystin 1, transient receptor potential channel interacting): NTNU Curated; PMID 15291740
- SPP1 (secreted phosphoprotein 1): ExTRI2; PMID 9143355
- TGM2 (transglutaminase 2): ExTRI2; PMID 14529804
- ABCG1 (ATP binding cassette subfamily G member 1): HTRI; PMID 11500512
- STX1A (syntaxin 1A): ExTRI2; PMID 11120670
- HLA-C (major histocompatibility complex, class I, C): ExTRI2; PMID 8452678
- BGLAP (bone gamma-carboxyglutamate protein): ExTRI2; PMID 12898515, 9143355
- SCD (stearoyl-CoA desaturase): ExTRI2; PMID 35957896
- PCSK1 (proprotein convertase subtilisin/kexin type 1): ExTRI2; PMID 15291740
- RAB39A (RAB39A, member RAS oncogene family): ExTRI2; PMID 29515775
- ABCG8 (ATP binding cassette subfamily G member 8): ExTRI2; PMID 30343125
- CYP24A1 (cytochrome P450 family 24 subfamily A member 1): ExTRI2; PMID 9143355
- COL11A2 (collagen type XI alpha 2 chain): ExTRI2; PMID 15379735, 18682388, 8981332

Regulator: RXRB (retinoid X receptor beta)
